Ankrah2021 - Genome scale metabolic model of Drosophila gut microbe Lactobacillus plantarum (BioModels MODEL2002040006): Pyrimidine metabolism (CMP phosphorylation)
Organism: Lactiplantibacillus plantarum
2 reactions and 2 genes.

reaction | equation | compartment | EC | gene rule | PMID
CYTK1: Cytidylate kinase (CMP) | ATP + CMP ⇌ ADP + CDP | cytoplasm | 2.7.4.14 | LpDm1_2663 | -
NDPK3: Nucleoside-diphosphate kinase (ATP:CDP) | ATP + CDP ⇌ ADP + CTP | cytoplasm | 2.7.4.6 | LpDm1_2201 | -